Pathway: S-adenosyl-L-methionine biosynthesis
Organism: Pinus contorta (Shore pine) (Lodgepole pine)

Class: Amino-acid biosynthesis

Sub-pathway: S-adenosyl-L-methionine from L-methionine
Step 1 of 1: S-adenosylmethionine synthase 1, gene SAMS1, UniProt Q9FVG8, EC 2.5.1.6
  L-methionine + ATP + H2O = S-adenosyl-L-methionine + phosphate + diphosphate [RHEA:21080]
  Cofactors: Mn(2+), Mg(2+), Co(2+), K(+)
  Location: Cytoplasm
  Evidence for the pathway: by similarity
Step 1 of 1: S-adenosylmethionine synthase 2, gene SAMS2, UniProt Q9FVG7, EC 2.5.1.6
  L-methionine + ATP + H2O = S-adenosyl-L-methionine + phosphate + diphosphate [RHEA:21080]
  Cofactors: Mn(2+), Mg(2+), Co(2+), K(+)
  Location: Cytoplasm
  Function: Catalyzes the formation of S-adenosylmethionine from methionine and ATP. The reaction comprises two steps that are both catalyzed by the same enzyme: formation of S-adenosylmethionine (AdoMet) and triphosphate, and subsequent hydrolysis of the triphosphate.
  Evidence for the pathway: by similarity
